A lipid-related gene of Drosophila melanogaster (LIPID MAPS Proteome Database).

Catalytic Activity: A very-long-chain acyl-CoA + malonyl-CoA = CoA + a very-long-chain 3-oxoacyl-CoA + CO(2).
Similarity: Belongs to the ELO family.
GO function: fatty acid elongase activity (ISS)
GO process: fatty acid elongation (ISS)
GO component: integral component of membrane (IEA)
Domains: ELO family

Together, these records describe CG17821, CG17821 gene product from transcript CG17821-RA (Drosophila melanogaster).